tetraacyldisaccharide-4-phosphate (cpd26060) in ModelSEED biochemistry

formula C68H127N2O20P, charge -2, mass 1324.0; SMILES CCCCCCCCCCC[C@@H](O)CC(=O)N[C@@H]1[C@@H](OC(=O)C[C@H](O)CCCCCCCCCCC)[C@H](O)[C@@H](CO[C@@H]2O[C@H](CO)C(OP(=O)([O-])[O-])[C@H](OC(=O)C[C@H](O)CCCCCCCCCCC)[C@H]2NC(=O)C[C@H](O)CCCCCCCCCCC)O[C@@H]1O; InChIKey IGOWJNMPZZWOER-MIQULRCFSA-L

Synonyms: tetraacyldisaccharide 4-phosphate

MetaCyc CPD0-1280

Formed in:
- H2O [inside] + ATP [inside] + tetraacyldisaccharide-4-phosphate [outside] => ADP [inside] + Phosphate [inside] + H+ [inside] + tetraacyldisaccharide-4-phosphate [inside] (rxn18572, EC 3.6.3.18)
- tetraacyldisaccharide-4-phosphate [outside] <=> tetraacyldisaccharide-4-phosphate [inside] (rxn29457)
- H+ [outside] + tetraacyldisaccharide-4-phosphate [outside] <=> H+ [inside] + tetraacyldisaccharide-4-phosphate [inside] (rxn29629)